Organism: Escherichia coli O157:H7

Sub-pathway: L-tryptophan from chorismate
Step 3 of 5: Tryptophan biosynthesis protein TrpCF, gene trpC (Z2549), UniProt Q8X7B7, EC 4.1.1.48, 5.3.1.24
  N-(5-phospho-beta-D-ribosyl)anthranilate = 1-(2-carboxyphenylamino)-1-deoxy-D-ribulose 5-phosphate [RHEA:21540]
  1-(2-carboxyphenylamino)-1-deoxy-D-ribulose 5-phosphate + H(+) = (1S,2R)-1-C-(indol-3-yl)glycerol 3-phosphate + CO2 + H2O [RHEA:23476]
  Function: Bifunctional enzyme that catalyzes two sequential steps of tryptophan biosynthetic pathway. The first reaction is catalyzed by the isomerase, coded by the TrpF domain; the second reaction is catalyzed by the synthase, coded by the TrpC domain (By similarity).
Step 4 of 5: Tryptophan biosynthesis protein TrpCF, gene trpC (Z2549), UniProt Q8X7B7, EC 4.1.1.48, 5.3.1.24
  N-(5-phospho-beta-D-ribosyl)anthranilate = 1-(2-carboxyphenylamino)-1-deoxy-D-ribulose 5-phosphate [RHEA:21540]
  1-(2-carboxyphenylamino)-1-deoxy-D-ribulose 5-phosphate + H(+) = (1S,2R)-1-C-(indol-3-yl)glycerol 3-phosphate + CO2 + H2O [RHEA:23476]
  Function: Bifunctional enzyme that catalyzes two sequential steps of tryptophan biosynthetic pathway. The first reaction is catalyzed by the isomerase, coded by the TrpF domain; the second reaction is catalyzed by the synthase, coded by the TrpC domain (By similarity).
Step 5 of 5: Tryptophan synthase alpha chain, gene trpA (Z2551), UniProt Q8X7B5, EC 4.2.1.20
  (1S,2R)-1-C-(indol-3-yl)glycerol 3-phosphate + L-serine = D-glyceraldehyde 3-phosphate + L-tryptophan + H2O [RHEA:10532]
  Evidence for the pathway: by sequence model
Step 5 of 5: Tryptophan synthase beta chain, gene trpB (Z2550), UniProt Q8X7B6, EC 4.2.1.20
  (1S,2R)-1-C-(indol-3-yl)glycerol 3-phosphate + L-serine = D-glyceraldehyde 3-phosphate + L-tryptophan + H2O [RHEA:10532]
  Cofactors: pyridoxal 5'-phosphate
  Evidence for the pathway: by sequence model

Pathway: L-tryptophan biosynthesis (amino-acid biosynthesis) in Escherichia coli O157:H7.
